N-Formylmethionine Leucyl-Phenylalanine
organism not stated, Comparative Toxicogenomics Database, MeSH D009240

Effects on cell and tissue processes:
- Morphine inhibits the reaction [N-Formylmethionine Leucyl-Phenylalanine results in increased leukocyte chemotaxis], in Granulocytes, Cells, Cultured (PMID 7909619)
- Naloxone inhibits the reaction [N-Formylmethionine Leucyl-Phenylalanine results in increased leukocyte chemotaxis], in Granulocytes, Cells, Cultured (PMID 7909619)
- N-Formylmethionine Leucyl-Phenylalanine results in increased leukocyte chemotaxis, in Neutrophils (PMID 1506769)
- N-Formylmethionine Leucyl-Phenylalanine results in increased leukocyte chemotaxis, in Granulocytes, Cells, Cultured (PMID 7909619)
- Nicotine inhibits the reaction [N-Formylmethionine Leucyl-Phenylalanine results in increased leukocyte chemotaxis], in Neutrophils (PMID 3037731)
- Phenobarbital inhibits the reaction [N-Formylmethionine Leucyl-Phenylalanine results in increased leukocyte chemotaxis], in Neutrophils (PMID 1506769)
- N-Formylmethionine Leucyl-Phenylalanine results in increased leukotriene biosynthetic process (PMID 10779545)
